Organism: Bos taurus
Type: enzyme
General function: Involved in DNA-directed DNA polymerase activity
Specific function: May play a role in allowing polymerase epsilon to carry out its replication and/or repair function.

Associated metabolites
Pyrophosphate

Protein: DNA polymerase epsilon subunit 4 (gene POLE4, UniProt A6QQ14, BMDBP01114)